gjd2b (ZFIN:ZDB-GENE-030911-1)
Organism: Danio rerio
Type: Gene Ontology causal activity model

Annotated activities:
- gjd2b has gap junction hemi-channel activity [direct assay: PMID 15282192]
- gjd2b acts causally upstream of or within cell-cell signaling [direct assay: PMID 15282192]
- gjd2b has voltage-gated monoatomic ion channel activity [direct assay: PMID 15282192]
Other statements:
- gjd2b (located in gap junction) [direct assay: PMID 15282192]
- gjd2b (part of connexin complex) [direct assay: PMID 15282192]